MNXR181985: DLACTDEHYDROGFAD-RXN.c.metaexp.CPD-12115_DEMETHYLMENAQUINONE

Reaction: (R)-lactate (MNXM1371362) + 2-demethylmenaquinone-8 (MNXM2178) = pyruvate (MNXM23) + 2-demethylmenaquinol-8 (MNXM558)
Mass and charge balanced.
Compounds:
- (R)-lactate (MNXM1371362; chebi:16004), C3H5O3, charge -1, SMILES C[C@@H](O)C(=O)[O-]
- 2-demethylmenaquinone-8 (MNXM2178; chebi:48455), C50H70O2, charge 0, SMILES CC(C)=CCC/C(C)=C/CC/C(C)=C/CC/C(C)=C/CC/C(C)=C/CC/C(C)=C/CC/C(C)=C/CC/C(C)=C/CC1=CC(=O)C2=CC=CC=C2C1=O
- pyruvate (MNXM23; chebi:15361), C3H3O3, charge -1, SMILES CC(=O)C(=O)[O-]
- 2-demethylmenaquinol-8 (MNXM558; chebi:61873), C50H72O2, charge 0, SMILES CC(C)=CCC/C(C)=C/CC/C(C)=C/CC/C(C)=C/CC/C(C)=C/CC/C(C)=C/CC/C(C)=C/CC/C(C)=C/CC1=CC(O)=C2C=CC=CC2=C1O
EC numbers: 1.1.-.-

The same reaction in each source database:
- ModelSEED rxn36706 (DLACTDEHYDROGFAD-RXN.c.metaexp.CPD-12115_DEMETHYLMENAQUINONE): D-Lactate + 2-Demethylmenaquinone 8 = Pyruvate + 2-Demethylmenaquinol 8
- ModelSEED rxn36710 (DLACTDEHYDROGFAD-RXN.p.metaexp.CPD-12115_DEMETHYLMENAQUINONE): D-Lactate + 2-Demethylmenaquinone 8 = Pyruvate + 2-Demethylmenaquinol 8
